Ortholog: NADP-reducing hydrogenase subunit HndD
KEGG ortholog K18332
Symbol: hndD
EC: 1.12.1.3

Functional classification
- KEGG Orthology (KO) > Not Included in Pathway or Brite > Unclassified: metabolism > Enzymes with EC numbers
- Enzymes > 1. Oxidoreductases > 1.12  Acting on hydrogen as donor > 1.12.1  With NAD+ or NADP+ as acceptor > 1.12.1.3  hydrogen dehydrogenase (NADP+)

Cross-references
- COG: COG4624
- GO: 0050583

References
- de Luca G et al. The NADP-reducing hydrogenase of Desulfovibrio fructosovorans: evidence for a native complex with hydrogen-dependent methyl-viologen-reducing activity. Biochem Biophys Res Commun 248:591-6 (1998) PMID:9703971
- Malki S et al. Characterization of an operon encoding an NADP-reducing hydrogenase in Desulfovibrio fructosovorans. J Bacteriol 177:2628-36 (1995) PMID:7751270
